MIRLET7G: innate immunity interactions
Curated in InnateDB. Organism: Homo sapiens.

- MIRLET7G physically associates with the 3'UTR of IL13 (physical association; MIRLET7G RNA, IL13 DNA). split luciferase complementation, epithelial cell of lung, lung adenocarcinoma cell line, PMID 21616524
- MIRLET7G physically associates with the 3'UTR of IL13 (physical association; MIRLET7G RNA, IL13 DNA). unspecified method, PMID 21616524